POLE (polymerase (DNA directed), epsilon)
Signalling relations curated in SPIKE. Organism: Homo sapiens.

Member of: DNA polymerase epsilon (complex)
Upstream: ATM regulates (effect not stated) POLE by phosphorylation [Matsuoka 2007, PMID 17525332]
Interacts with: POLE2 (Y2H) [PMID 17145710]; POLE4 (Y2H) [PMID 17145710]; WHR1 (Y2H) [PMID 14667819, 17145710]; MYC (IP) [PMID 17353931]; POLE3 (Y2H) [PMID 17145710]